Relations of Homo sapiens COLQ in Comparative Toxicogenomics Database, through Pathway Commons

COLQ is affected by 2,2',5,5'-tetrachlorobiphenyl [PMID 36804509]; Aflatoxin B2 alpha [PMID 30157460]; BKM120 [PMID 36139627]; N(alpha)-methyl-L-tryptophan [PMID 31054353]; N-Nitrosopyrrolidine [PMID 32234424]; acrylamide [PMID 32763439]; aflatoxin B1 [PMID 27153756]; benzo[a]pyrene [PMID 27901495, 30157460, 32234424]; benzo[e]pyrene [PMID 30157460]; butanal [PMID 26079696]; cisplatin [PMID 27392435]; doxorubicin [PMID 29803840]; kojic acid [PMID 16595896]; methapyrilene [PMID 30157460]; paracetamol [PMID 29067470]; polychlorobiphenyl [PMID 21334430]; sotorasib [PMID 36139627]; sunitinib [PMID 31533062]; trametinib [PMID 36139627].